Left side:
- chloroorienticin B [chloroorienticin B(1+)]: CHEBI:75963; formula C66H76Cl2N9O24, charge 1; SMILES C[NH2+][C@H](CC(C)C)C(=O)N[C@H]1C(=O)N[C@@H](CC(N)=O)C(=O)N[C@H]2C(=O)N[C@H]3C(=O)N[C@H](C(=O)N[C@H](C(=O)[O-])c4cc(O)cc(O)c4-c4cc3ccc4O)[C@H](O[C@H]3C[C@](C)([NH3+])[C@@H](O)[C@H](C)O3)c3ccc(c(Cl)c3)Oc3cc2cc(c3O[C@@H]2O[C@H](CO)[C@@H](O)[C@H](O)[C@H]2O)Oc2ccc(cc2Cl)[C@H]1O
- dTDP-beta-L-vancosamine [dTDP-β-L-vancosamine(1−)]: CHEBI:76839; formula C17H28N3O13P2, charge -1; SMILES Cc1cn([C@H]2C[C@H](O)[C@@H](COP(=O)([O-])OP(=O)([O-])O[C@@H]3C[C@](C)([NH3+])[C@H](O)[C@H](C)O3)O2)c(=O)[nH]c1=O
Right side:
- chloroeremomycin [chloroeremomycin(2+)]: CHEBI:85488; formula C73H90Cl2N10O26, charge 2; SMILES C[NH2+][C@H](CC(C)C)C(=O)N[C@H]1C(=O)N[C@@H](CC(N)=O)C(=O)N[C@H]2C(=O)N[C@H]3C(=O)N[C@H](C(=O)N[C@H](C(=O)[O-])c4cc(O)cc(O)c4-c4cc3ccc4O)[C@H](O[C@H]3C[C@](C)([NH3+])[C@@H](O)[C@H](C)O3)c3ccc(c(Cl)c3)Oc3cc2cc(c3O[C@@H]2O[C@H](CO)[C@@H](O)[C@H](O)[C@H]2O[C@H]2C[C@](C)([NH3+])[C@@H](O)[C@H](C)O2)Oc2ccc(cc2Cl)[C@H]1O
- dTDP [dTDP(3−)]: CHEBI:58369; formula C10H13N2O11P2, charge -3; SMILES Cc1cn([C@H]2C[C@H](O)[C@@H](COP(=O)([O-])OP(=O)([O-])[O-])O2)c(=O)[nH]c1=O
- H(+) [hydron]: CHEBI:15378; formula H, charge 1; SMILES [H+]
Reaction SMILES (left to right): C[NH2+][C@H](CC(C)C)C(=O)N[C@H]1C(=O)N[C@@H](CC(N)=O)C(=O)N[C@H]2C(=O)N[C@H]3C(=O)N[C@H](C(=O)N[C@H](C(=O)[O-])C4=CC(O)=CC(O)=C4C4=C(O)C=CC3=C4)[C@H](O[C@H]3C[C@](C)([NH3+])[C@@H](O)[C@H](C)O3)C3=CC(Cl)=C(C=C3)OC3=C\C2=C\C(=C/3O[C@@H]2O[C@H](CO)[C@@H](O)[C@H](O)[C@H]2O)OC2=CC=C(C=C2Cl)[C@H]1O.CC1=CN([C@H]2C[C@H](O)[C@@H](COP(=O)([O-])OP(=O)([O-])O[C@@H]3C[C@](C)([NH3+])[C@H](O)[C@H](C)O3)O2)C(=O)NC1=O>>C[NH2+][C@H](CC(C)C)C(=O)N[C@H]1C(=O)N[C@@H](CC(N)=O)C(=O)N[C@H]2C(=O)N[C@H]3C(=O)N[C@H](C(=O)N[C@H](C(=O)[O-])C4=C(C(O)=CC(O)=C4)C4=CC3=CC=C4O)[C@H](O[C@H]3C[C@](C)([NH3+])[C@@H](O)[C@H](C)O3)C3=CC(Cl)=C(C=C3)OC3=C/C2=C\C(=C/3O[C@@H]2O[C@H](CO)[C@@H](O)[C@H](O)[C@H]2O[C@H]2C[C@](C)([NH3+])[C@@H](O)[C@H](C)O2)OC2=CC=C(C=C2Cl)[C@H]1O.CC1=CN([C@H]2C[C@H](O)[C@@H](COP(=O)([O-])OP(=O)([O-])[O-])O2)C(=O)NC1=O.[H+]
Status: approved, chemically balanced.

Enzymes curated in Swiss-Prot (1 proteins, 1 organisms):
- Amycolatopsis orientalis (Nocardia orientalis): gtfC, Glycosyltransferase GtfC (P96560; experimental; PMID:11294642, PMID:15070728)

Literature: PMID:15070728, PMID:11294642

These participants make up RHEA:45908: chloroorienticin B + dTDP-beta-L-vancosamine = chloroeremomycin + dTDP + H(+)
